OptFlux repository model iJK849: C-fixation Calvin cycle
Organism: an organism that the file does not name
1 reaction.

- 3pgPi + NADPH <-> g3p + Phosphate + NADP+ in the compartment p. glyceraldehyde-3-phosphate dehydrogenase, no gene assigned.